MNXR189534: ATP phosphohydrolase (disaccharide-importing)

Reaction: melibiose [side 1] + H(+) [side 1] + ADP [side 1] + phosphate [side 1] = melibiose [side 2] + ATP [side 1] + H2O [side 1]
Mass and charge balanced. Transport between compartments.
Compounds:
- melibiose (MNXM1103965; chebi:28053), C12H22O11, charge 0, SMILES OC[C@H]1O[C@H](OC[C@H]2OC(O)[C@H](O)[C@@H](O)[C@@H]2O)[C@H](O)[C@@H](O)[C@H]1O
- H(+) (MNXM1; mnx:PROTON), H, charge 1, SMILES [H+]
- ADP (MNXM40333; chebi:456216), C10H12N5O10P2, charge -3, SMILES NC1=NC=NC2=C1N=CN2[C@@H]1O[C@H](COP(=O)([O-])OP(=O)([O-])[O-])[C@@H](O)[C@H]1O
- phosphate (MNXM9; chebi:43474), HO4P, charge -2, SMILES [H]OP(=O)([O-])[O-]
- ATP (MNXM3; chebi:30616), C10H12N5O13P3, charge -4, SMILES NC1=NC=NC2=C1N=CN2[C@@H]1O[C@H](COP(=O)([O-])OP(=O)([O-])OP(=O)([O-])[O-])[C@@H](O)[C@H]1O
- H2O (WATER; mnx:WATER), H2O, charge 0, SMILES [H]O[H]
EC numbers: 3.6.3.18 (Transferred entry: 7.5.2.2); 7.5.2.2 (ABC-type oligosaccharide transporter)

The same reaction in each source database:
- MetaCyc TRANS-RXN-428: melibiose [outside] + ATP [inside] + H2O [inside] => melibiose [inside] + ADP [inside] + phosphate [inside] + H+ [inside]
- ModelSEED rxn18574 (ATP phosphohydrolase (disaccharide-importing); 3.6.3.18-RXN.ce.metaexp.MELIBIOSE_MELIBIOSE; oligosaccharide-transporting ATPase): H2O [inside] + ATP [inside] + Melibiose [outside] = ADP [inside] + Phosphate [inside] + H+ [inside] + Melibiose [inside]
